# Esonarimod (JAN/INN)
KEGG drug D01102

Properties
* Formula: C14H16O4S
* Exact mass: 280.0769
* Mol weight: 280.34

Efficacy
* Antirheumatic

Comment
* disease-modifying antirheumatic drug (DMARD)

Cross-references
* CAS: 101973-77-7
* PubChem: 7848165
* ChEBI: 31559
* LigandBox: D01102
